angiotensin ii mediated activation of jnk pathway via pyk2 dependent signaling
Signed pathway graph from BioCarta. Organism: Homo sapiens.

GTP activates or gives rise to (+) HRAS; GDP; RAC1
HRAS activates or gives rise to (+) RAF1; HRAS; GDP
RAF1 activates or gives rise to (+) MAP2K1
PIP2 activates or gives rise to (+) IP3; DAG
IP3 activates or gives rise to (+) Ca2+
Angiotensin II/AT1-R/G-alpha-q is a complex of AGT, AT1-R/G-alpha-q
Angiotensin II/AT1-R/G-alpha-q activates or gives rise to (+) PLCG1
PLCG1 activates or gives rise to (+) DAG
CaM/Ca ++ is a complex of CaM, Ca2+
CaM/Ca ++ activates or gives rise to (+) PTK2B
MEF2 activates transcription of (+) JUN
PKC activates or gives rise to (+) PTK2B
PYK2/SRC is a complex of SRC, PTK2B
PYK2/SRC activates or gives rise to (+) EGFR
PYK2/SRC/P130cas/CRKL is a complex of CRKL, BCAR1, PYK2/SRC
PYK2/SRC/P130cas/CRKL activates or gives rise to (+) RAC1
RAC1 activates or gives rise to (+) GDP; PAK1
PAK1 activates or gives rise to (+) MAP3K1
MAP3K1 activates or gives rise to (+) MAP2K4
MAP2K4 activates or gives rise to (+) MAPK8
MAPK8 activates or gives rise to (+) JUN; MAPK8
EGFR activates or gives rise to (+) SHC/GRB2/SOS-1
SHC/GRB2/SOS-1 activates or gives rise to (+) GDP
MAP2K1 activates or gives rise to (+) MAPK3; MAP2K2
MAP2K2 activates or gives rise to (+) MAPK3; MAP2K2; MAP2K1
MAPK1 activates or gives rise to (+) ELK1; MAPK1; MAPK3
MAPK3 activates or gives rise to (+) ELK1; MAPK1; MAPK3
ELK1 activates or gives rise to (+) FOS
c-JUN/ATF-2 is a complex of ATF2, JUN
c-JUN/ATF-2 activates transcription of (+) JUN

Genes (26): AGT, ATF2, BCAR1, CALM3, CRKL, EGFR, ELK1, FOS, GRB2, HRAS, JUN, MAP2K1, MAP2K2, MAP2K4, MAP3K1, MAPK1, MAPK3, MAPK8, MEF2A, PAK1, PLCG1, PRRT2, PTK2B, RAC1, RAF1, SRC